Possible Homo sapiens genes, matched automatically to the figure's text: RHOA, GNAQ, GNA12, ELN, PLCB4, GRK1, PLCB3, PLCB1, GNA15, GNA11, GNA13, PLCB2, GNA14

Caption: Model for potential signaling mechanisms mediating enhanced G protein-coupled receptor (GPCR)-induced vasoconstriction of resistance arteries from Eln+/− mice. Vasoconstrictor agonists such as ANG II and PE activate GPCRs coupled to Gq/11 and/or G12/13 classes of G proteins. Activation of G12/13 can cause vasoconstriction by activating a GTP exchange factor (RhoGEF) that, in turn, activates RhoA-Rho kinase (RhoK), resulting in smooth muscle contraction. On the other hand, activation of Gq/11 triggers inositol 1,4,5-triphosphate (IP3) release by phospholipase C (PLC)-β that, in turn, triggers the rise of intracellular Ca2+, leading to smooth muscle contraction. Vasoconstriction may also result from activation of the Rho-Rho kinase pathway after the activation of Gq/11 via an unknown protein(s). In Eln insufficiency, there is decreased endothelium-dependent regulation of Gq/11-evoked intracellular Ca2+ transients and uncoupling of Gq/11-RhoA-RhoK pathways, resulting in enhanced GPCR-induced vasoconstriction.
Paper: Altered reactivity of resistance vasculature contributes to hypertension in elastin insufficiency. Patrick Osei-Owusu, et al. Am J Physiol Heart Circ Physiol. 2014 Mar 1;306(5):H654-H666. PMC3949062, F9
Pathway figure: Potential signaling mechanisms mediating enhanced G protein-coupled receptor (GPCR)-induced vasoconstriction of resistance arteries from Eln+/− mice
